Organism: Homo sapiens
Source: OmniPath curated transcription factor targets (part 2 of 2)

Targets, with the resources that list them, continued:
- LBH: DoRothEA, PAZAR; PMID 21572391
- LCOR: DoRothEA, PAZAR; PMID 21572391
- LDLR: DoRothEA, ENCODE-proximal, PAZAR
- LDLRAD4: DoRothEA, PAZAR; PMID 21572391
- LEF1: DoRothEA, ENCODE-distal, PAZAR
- LEPR (leptin receptor): DoRothEA, ENCODE-distal, HOCOMOCO, PAZAR
- LGALS8: DoRothEA, ENCODE-proximal, PAZAR
- LGR5: DoRothEA, ENCODE-proximal, PAZAR
- LIMA1: DoRothEA, PAZAR; PMID 21572391
- LIN52: DoRothEA, ENCODE-proximal, PAZAR
- LMX1B: CollecTRI, DoRothEA, ExTRI, GEREDB, NTNU.Curated, PAZAR; PMID 19607821, 21572391
- LNPEP (leucyl and cystinyl aminopeptidase): DoRothEA, ENCODE-proximal, PAZAR
- LPP: DoRothEA, PAZAR, ReMap; PMID 21572391
- LRATD2: ARACNe-GTEx, DoRothEA, ENCODE-proximal, PAZAR
- LRG1: ENCODE-distal
- LRP10: DoRothEA, ENCODE-proximal, PAZAR
- LRPPRC: DoRothEA, ENCODE-distal, PAZAR
- LRRC31: ARACNe-GTEx, DoRothEA, ENCODE-proximal, PAZAR
- LRRC61: ENCODE-distal
- LRRC69: DoRothEA, ENCODE-proximal, PAZAR
- LSR: ARACNe-GTEx, DoRothEA, ENCODE-proximal, PAZAR
- LUZP2: DoRothEA, ENCODE-distal, PAZAR, ReMap
- LUZP4: ENCODE-distal
- MACROD1: DoRothEA, ENCODE-proximal, JASPAR, PAZAR
- MACROD2: DoRothEA, PAZAR, ReMap; PMID 21572391
- MAD2L2: ENCODE-distal
- MAGEA12: ENCODE-distal
- MAGEA2B: ENCODE-distal
- MAGEA3 (MAGE family member A3): ENCODE-distal
- MAGEA6: ENCODE-distal
- MAGEA9B: ENCODE-distal
- MAGEB1: ENCODE-distal
- MAGEB2: DoRothEA, ENCODE-distal, PAZAR
- MAML3: DoRothEA, ENCODE-proximal, PAZAR, ReMap
- MAN1A1 (mannosidase alpha class 1A member 1): DoRothEA, PAZAR; PMID 21572391
- MAP1LC3B: DoRothEA, ENCODE-proximal, PAZAR
- MAP3K13 (mitogen-activated protein kinase kinase kinase 13): DoRothEA, ENCODE-proximal, PAZAR
- MAPKAP1: DoRothEA, PAZAR, ReMap; PMID 21572391
- MB21D2: DoRothEA, ENCODE-proximal, PAZAR
- MBL2: DoRothEA, ENCODE-proximal, HOCOMOCO, PAZAR
- MCM4: DoRothEA, ENCODE-distal, PAZAR
- MCM7: DoRothEA, ENCODE-proximal, PAZAR
- MCTP2: DoRothEA, PAZAR; PMID 21572391
- MDM2: DoRothEA, ENCODE-distal, ENCODE-proximal, PAZAR
- ME3: DoRothEA, PAZAR; PMID 21572391
- MECOM: DoRothEA, ENCODE-proximal, PAZAR, ReMap
- MED1: ENCODE-proximal
- MED13L: DoRothEA, ENCODE-proximal, PAZAR, ReMap
- MEF2D: DoRothEA, PAZAR; PMID 21572391
- MEIOB: DoRothEA, ENCODE-distal, PAZAR
- MEOX1: ENCODE-proximal
- MESP1: DoRothEA, PAZAR; PMID 21572391
- MGST2: DoRothEA, ENCODE-proximal, PAZAR
- MIDEAS: DoRothEA, ENCODE-proximal, HOCOMOCO, PAZAR
- MS4A7: ENCODE-proximal
- MSH2: DoRothEA, ENCODE-proximal, HOCOMOCO, JASPAR, PAZAR
- MSH5: ENCODE-proximal
- MT1G: ENCODE-distal
- MTERF4: DoRothEA, ENCODE-proximal, PAZAR
- MTF2: ENCODE-distal
- MTRNR2L4: ENCODE-distal
- MTUS1: DoRothEA, ENCODE-proximal, PAZAR, ReMap
- MX2: DoRothEA, PAZAR; PMID 21572391
- MYADM: DoRothEA, ENCODE-proximal, PAZAR
- MYB: DoRothEA, ENCODE-distal, PAZAR
- MYBPC1 (myosin binding protein C1): DoRothEA, PAZAR; PMID 21572391
- MYC: CollecTRI, DoRothEA, IntAct, PAZAR, TRRUST; PMID 24512546
- MYEOV (myeloma overexpressed): DoRothEA, ENCODE-distal, PAZAR
- MYL4: ENCODE-distal
- MYO5C: DoRothEA, PAZAR; PMID 21572391
- MZT1: ENCODE-distal
- NAA20: DoRothEA, ENCODE-proximal, PAZAR
- NAALADL2 (N-acetylated alpha-linked acidic dipeptidase like 2): DoRothEA, ENCODE-proximal, PAZAR, ReMap
- NACA2: DoRothEA, PAZAR; PMID 21572391
- NAGLU: ENCODE-proximal
- NAIF1: DoRothEA, ENCODE-proximal, PAZAR
- NBPF1: DoRothEA, ENCODE-proximal, PAZAR
- NBR1: ENCODE-proximal
- NCKAP1: DoRothEA, ENCODE-distal, PAZAR
- NCOA3: DoRothEA, PAZAR; PMID 21572391
- NCOA4 (nuclear receptor coactivator 4): DoRothEA, ENCODE-proximal, PAZAR
- NDC1: DoRothEA, ENCODE-distal, PAZAR
- NDUFAF6: DoRothEA, PAZAR, ReMap; PMID 21572391
- NEK10: DoRothEA, ENCODE-proximal, PAZAR, ReMap
- NEK7: DoRothEA, ENCODE-proximal, PAZAR, ReMap
- NEMP1 (nuclear envelope integral membrane protein 1): DoRothEA, ENCODE-proximal, PAZAR
- NF1 (neurofibromin 1): CollecTRI, DoRothEA, PAZAR, TRRUST; PMID 8495744
- NFE2 (nuclear factor, erythroid 2): ENCODE-distal
- NFE2L2: DoRothEA, ENCODE-proximal, PAZAR
- NGEF: ENCODE-proximal
- NIBAN2: DoRothEA, ENCODE-proximal, PAZAR
- NKX2-1: CollecTRI, DoRothEA, TRRUST; PMID 23358112
- NLE1: ENCODE-proximal
- NMU: ENCODE-distal
- NOL10: DoRothEA, PAZAR; PMID 21572391
- NOP14: DoRothEA, ENCODE-proximal, PAZAR
- NOP53: ENCODE-distal
- NOSTRIN: ENCODE-distal
- NOTCH3: ENCODE-distal
- NOTUM: ENCODE-distal
- NR0B2 (nuclear receptor subfamily 0 group B member 2): ENCODE-distal, ENCODE-proximal
- NR1D1: DoRothEA, ENCODE-proximal, PAZAR
- NRXN3: DoRothEA, PAZAR, ReMap; PMID 21572391
- NSMAF: ENCODE-distal
- NT5C1B: DoRothEA, PAZAR; PMID 21572391
- NUCB2 (nucleobindin 2): DoRothEA, JASPAR, PAZAR; PMID 21572391
- NUDT19: DoRothEA, PAZAR; PMID 21572391
- NUDT3: DoRothEA, ENCODE-distal, PAZAR
- NUP153: DoRothEA, ENCODE-distal, PAZAR
- NXPH2 (neurexophilin 2): DoRothEA, ENCODE-distal, PAZAR
- OBSL1 (obscurin like cytoskeletal adaptor 1): ENCODE-proximal
- OLA1: DoRothEA, ENCODE-distal, PAZAR
- OLFML3: DoRothEA, PAZAR; PMID 21572391
- OPA1: DoRothEA, PAZAR; PMID 21572391
- ORC3: DoRothEA, ENCODE-distal, PAZAR
- ORMDL3: ENCODE-proximal
- OSBPL10: DoRothEA, ENCODE-distal, PAZAR, ReMap
- OSBPL1A: DoRothEA, PAZAR; PMID 21572391
- OSBPL6: DoRothEA, ENCODE-proximal, PAZAR
- OSGIN1: DoRothEA, ENCODE-proximal, PAZAR
- OTOL1: DoRothEA, PAZAR; PMID 21572391
- P2RY6: DoRothEA, ENCODE-proximal, PAZAR
- PAGE1: ENCODE-distal
- PALS1: DoRothEA, PAZAR; PMID 21572391
- PARD6B: DoRothEA, PAZAR; PMID 21572391
- PBX1: DoRothEA, ENCODE-distal, PAZAR, ReMap
- PCBP1: DoRothEA, ENCODE-proximal, PAZAR
- PCK1: ENCODE-proximal
- PCMTD1: DoRothEA, ENCODE-proximal, HOCOMOCO, PAZAR
- PCSK5: DoRothEA, ENCODE-distal, PAZAR
- PDE4DIP: DoRothEA, ENCODE-proximal, PAZAR
- PDIK1L: DoRothEA, ENCODE-distal, PAZAR
- PFDN4: DoRothEA, PAZAR; PMID 21572391
- PGC: ARACNe-GTEx, DoRothEA, ENCODE-proximal, PAZAR
- PGF: DoRothEA, PAZAR; PMID 21572391
- PGM2: DoRothEA, ENCODE-distal, PAZAR
- PGS1: DoRothEA, PAZAR; PMID 21572391
- PHAF1: DoRothEA, ENCODE-proximal, PAZAR
- PHC2: DoRothEA, ENCODE-proximal, JASPAR, PAZAR
- PHLDB2: DoRothEA, ENCODE-proximal, PAZAR, ReMap
- PI4K2A: DoRothEA, ENCODE-proximal, PAZAR
- PICALM (phosphatidylinositol binding clathrin assembly protein): DoRothEA, ENCODE-distal, HOCOMOCO, JASPAR, PAZAR
- PIK3AP1: DoRothEA, PAZAR; PMID 21572391
- PIK3CA: DoRothEA, ENCODE-proximal, PAZAR
- PIK3CG: DoRothEA, ENCODE-distal, PAZAR
- PIM1: DoRothEA, ENCODE-distal, ENCODE-proximal, PAZAR
- PKD1L1: DoRothEA, ENCODE-proximal, PAZAR
- PKDCC (protein kinase domain containing, cytoplasmic): DoRothEA, ENCODE-proximal, PAZAR
- PKIA: DoRothEA, PAZAR; PMID 21572391
- PKLR: ENCODE-distal
- PLD1: DoRothEA, ENCODE-proximal, PAZAR, ReMap
- PLEKHH2: DoRothEA, ENCODE-proximal, PAZAR
- PLEKHM3: DoRothEA, ENCODE-proximal, PAZAR
- PLK2: DoRothEA, PAZAR; PMID 21572391
- PLPP4: DoRothEA, PAZAR; PMID 21572391
- PLXNB1: DoRothEA, ENCODE-proximal, PAZAR
- PMEPA1: DoRothEA, ENCODE-proximal, PAZAR
- PMF1: DoRothEA, ENCODE-proximal, PAZAR
- PNPLA7: DoRothEA, ENCODE-proximal, PAZAR
- POLR2B: ENCODE-distal
- PPIP5K2: ENCODE-distal
- PPP1R2: DoRothEA, ENCODE-proximal, PAZAR
- PPP2R5C: DoRothEA, ENCODE-distal, PAZAR
- PRAME: ENCODE-distal
- PRDM9: DoRothEA, PAZAR; PMID 21572391
- PRICKLE2 (prickle planar cell polarity protein 2): DoRothEA, PAZAR, ReMap; PMID 21572391
- PRIM2: DoRothEA, PAZAR; PMID 21572391
- PRKAR2B: DoRothEA, ENCODE-distal, PAZAR
- PRKCB: DoRothEA, ENCODE-distal, PAZAR
- PRLR: DoRothEA, PAZAR, ReMap; PMID 21572391
- PRM1: ENCODE-proximal
- PRM2: ENCODE-proximal
- PRM3: ENCODE-proximal
- PROC: DoRothEA, ENCODE-proximal, PAZAR
- PRR15L: ARACNe-GTEx, DoRothEA, ENCODE-proximal, HOCOMOCO, JASPAR, PAZAR
- PRRC1: DoRothEA, ENCODE-distal, PAZAR
- PSMD1 (proteasome 26S subunit, non-ATPase 1): DoRothEA, ENCODE-proximal, PAZAR
- PSME1 (proteasome activator subunit 1): ENCODE-distal
- PSMG2: ENCODE-distal
- PTP4A3: ENCODE-distal
- PTPN4: DoRothEA, ENCODE-distal, PAZAR, ReMap
- PTPRB (protein tyrosine phosphatase receptor type B): DoRothEA, ENCODE-distal, PAZAR
- PTPRG: DoRothEA, PAZAR; PMID 21572391
- PTPRS: DoRothEA, ENCODE-distal, PAZAR
- RAB27B: ARACNe-GTEx, DoRothEA, PAZAR; PMID 21572391
- RAB3D: DoRothEA, ENCODE-proximal, PAZAR
- RAB5C: DoRothEA, ENCODE-proximal, PAZAR
- RAD51B (RAD51 paralog B): DoRothEA, PAZAR, ReMap; PMID 21572391
- RALGAPA1: DoRothEA, ENCODE-proximal, PAZAR, ReMap
- RALY: DoRothEA, ENCODE-proximal, PAZAR
- RANBP2: DoRothEA, ENCODE-proximal, PAZAR
- RAPGEF3: DoRothEA, ENCODE-proximal, PAZAR
- RAPGEF5: DoRothEA, ENCODE-proximal, PAZAR, ReMap
- RASA4: DoRothEA, ENCODE-distal, PAZAR
- RASAL3: DoRothEA, ENCODE-distal, PAZAR
- RASEF: ARACNe-GTEx, DoRothEA, PAZAR, ReMap; PMID 21572391
- RASSF3: DoRothEA, PAZAR; PMID 21572391
- RBM39: DoRothEA, ENCODE-proximal, PAZAR
- RECQL5 (RecQ like helicase 5): DoRothEA, ENCODE-distal, PAZAR
- REP15: ENCODE-proximal
- REPS1: DoRothEA, ENCODE-proximal, PAZAR
- RET: CollecTRI, DoRothEA, PAZAR, TRRUST; PMID 21947652
- REXO2: DoRothEA, ENCODE-proximal, PAZAR
- RFESD: DoRothEA, ENCODE-proximal, PAZAR
- RFTN2: DoRothEA, PAZAR; PMID 21572391
- RHD: ENCODE-distal
- RHOXF2: ENCODE-distal
- RHOXF2B: ENCODE-distal
- RIF1: DoRothEA, ENCODE-distal, ENCODE-proximal, PAZAR
- RIPOR3: DoRothEA, ENCODE-distal, PAZAR
- RMDN2: DoRothEA, ENCODE-proximal, PAZAR
- RMI2: DoRothEA, ENCODE-distal, PAZAR
- RNASE4: DoRothEA, ENCODE-proximal, PAZAR
- RNASE8: ENCODE-proximal
- RNASEH2B: DoRothEA, ENCODE-distal, PAZAR
- RND2 (Rho family GTPase 2): ENCODE-distal
- RNF26: DoRothEA, ENCODE-proximal, PAZAR
- RO60: ENCODE-distal
- ROCK2: DoRothEA, ENCODE-proximal, PAZAR
- RPH3AL (rabphilin 3A like (without C2 domains)): DoRothEA, ENCODE-proximal, PAZAR
- RPL13A: DoRothEA, ENCODE-distal, PAZAR
- RPL23A: ENCODE-proximal
- RPL7L1: DoRothEA, ENCODE-proximal, PAZAR
- RPL9P8 (ribosomal protein L9 pseudogene 8): ENCODE-distal
- RPRM: CollecTRI, DoRothEA, ExTRI, NTNU.Curated, PAZAR, TRRUST; PMID 19917725
- RRBP1: DoRothEA, ENCODE-proximal, PAZAR
- RXFP4: DoRothEA, ENCODE-proximal, PAZAR
- S100A10: DoRothEA, ENCODE-proximal, PAZAR
- S100A13: DoRothEA, ENCODE-proximal, PAZAR
- S100P: DoRothEA, ENCODE-proximal, PAZAR
- SAMSN1: ENCODE-distal
- SAP130: DoRothEA, ENCODE-distal, PAZAR
- SARM1: DoRothEA, ENCODE-proximal, PAZAR
- SASH1 (SAM and SH3 domain containing 1): DoRothEA, PAZAR, ReMap; PMID 21572391
- SATB1: DoRothEA, ENCODE-proximal, PAZAR
- SAXO2: DoRothEA, ENCODE-proximal, PAZAR; PMID 21572391
- SBDS: DoRothEA, ENCODE-proximal, PAZAR
- SCG3 (secretogranin III): DoRothEA, ENCODE-distal, PAZAR
- SCIMP: DoRothEA, ENCODE-proximal, PAZAR
- SDE2: ENCODE-distal
- SEBOX: ENCODE-proximal
- SEC16A: ENCODE-distal
- SELENBP1: DoRothEA, ENCODE-proximal, PAZAR
- SELENOP (selenoprotein P): DoRothEA, ENCODE-proximal, PAZAR
- SELL: DoRothEA, ENCODE-distal, PAZAR
- SEMA3A (semaphorin 3A): DoRothEA, PAZAR, ReMap; PMID 21572391
- SEPHS2: DoRothEA, ENCODE-proximal, PAZAR
- SEPTIN9: DoRothEA, ENCODE-proximal, PAZAR
- SERPINA1: DoRothEA, ENCODE-distal, ENCODE-proximal, PAZAR
- SERPINA11 (serpin family A member 11): DoRothEA, ENCODE-proximal, PAZAR
- SERPINA6: DoRothEA, ENCODE-proximal, HOCOMOCO, JASPAR, PAZAR
- SERPINC1: CollecTRI, DoRothEA, TRRUST; PMID 8910619
- SERPIND1: DoRothEA, ENCODE-proximal, HOCOMOCO, PAZAR
- SERPINE1: DoRothEA, ENCODE-proximal, PAZAR
- SERPINF2: DoRothEA, ENCODE-proximal, PAZAR
- SFMBT2: DoRothEA, PAZAR; PMID 21572391
- SFTPB: CollecTRI, DoRothEA, ExTRI, NTNU.Curated, SIGNOR, TFe, TRRUST; PMID 11053014, 12161428, 18003659, 19096034, 9006959
- SGMS1: DoRothEA, PAZAR; PMID 21572391
- SH3YL1: DoRothEA, ENCODE-proximal, PAZAR
- SKP1: ENCODE-distal
- SLC13A3: DoRothEA, ENCODE-distal, PAZAR
- SLC15A3: DoRothEA, ENCODE-proximal, PAZAR
- SLC16A3: DoRothEA, ENCODE-proximal, PAZAR
- SLC16A5: DoRothEA, ENCODE-proximal, PAZAR
- SLC16A6: ENCODE-proximal
- SLC17A2: ENCODE-proximal
- SLC17A9: DoRothEA, ENCODE-proximal, PAZAR
- SLC18A2: DoRothEA, ENCODE-distal, PAZAR
- SLC22A15: DoRothEA, PAZAR; PMID 21572391
- SLC25A25: DoRothEA, ENCODE-proximal, PAZAR
- SLC25A36: DoRothEA, PAZAR; PMID 21572391
- SLC26A2: ARACNe-GTEx, DoRothEA, ENCODE-proximal, PAZAR
- SLC26A7: DoRothEA, PAZAR; PMID 21572391
- SLC38A2: DoRothEA, HOCOMOCO, JASPAR, PAZAR; PMID 21572391
- SLC39A1: DoRothEA, ENCODE-proximal, PAZAR
- SLC39A5: ENCODE-distal
- SLC40A1 (solute carrier family 40 member 1): DoRothEA, ENCODE-distal, PAZAR
- SLC43A3: ENCODE-distal
- SLC45A4: DoRothEA, ENCODE-proximal, PAZAR
- SLC4A1: DoRothEA, ENCODE-distal, PAZAR
- SLC4A10: DoRothEA, PAZAR; PMID 21572391
- SLC50A1: ENCODE-proximal
- SLC7A5P2: DoRothEA, ENCODE-proximal, PAZAR
- SMAP2: DoRothEA, ENCODE-distal, PAZAR
- SMARCA1: DoRothEA, ENCODE-proximal, PAZAR
- SMYD3: DoRothEA, ENCODE-distal, PAZAR, ReMap
- SNRNP200: ENCODE-distal
- SNTB1: DoRothEA, ENCODE-proximal, PAZAR
- SOCS2: DoRothEA, ENCODE-distal, PAZAR
- SORBS2: DoRothEA, ENCODE-proximal, PAZAR, ReMap
- SORBS3: DoRothEA, ENCODE-proximal, PAZAR
- SOX12: DoRothEA, ENCODE-proximal, PAZAR
- SP5: ENCODE-proximal
- SPAST: DoRothEA, ENCODE-proximal, PAZAR
- SPATA2: DoRothEA, ENCODE-proximal, PAZAR
- SPDEF (SAM pointed domain containing ETS transcription factor): ARACNe-GTEx, DoRothEA, ENCODE-proximal, PAZAR
- SPDL1: ENCODE-distal
- SPINK1: DoRothEA, ENCODE-proximal, PAZAR; PMID 21572391
- SPIRE2: DoRothEA, ENCODE-proximal, PAZAR
- SPN: DoRothEA, ENCODE-distal, PAZAR
- SPRED2: DoRothEA, ENCODE-proximal, PAZAR, ReMap
- SRARP: DoRothEA, ENCODE-proximal, PAZAR
- SRP54: DoRothEA, ENCODE-proximal, PAZAR
- SRPK2: DoRothEA, ENCODE-distal, PAZAR; PMID 21572391
- SRRM1: DoRothEA, ENCODE-distal, PAZAR
- SSTR5: DoRothEA, ENCODE-proximal, PAZAR
- ST6GALNAC1: ARACNe-GTEx, DoRothEA, ENCODE-proximal, PAZAR
- STAG2: DoRothEA, ENCODE-distal, PAZAR
- STAR: ENCODE-distal
- STARD10: ARACNe-GTEx, DoRothEA, ENCODE-proximal, PAZAR
- STAT5A: ENCODE-distal
- STAT5B: ENCODE-distal
- STOM: DoRothEA, ENCODE-proximal, PAZAR
- STRN3: DoRothEA, ENCODE-proximal, PAZAR
- SULT1B1: ENCODE-distal
- SUN5: DoRothEA, ENCODE-proximal, PAZAR
- SYCP2: DoRothEA, ENCODE-proximal, PAZAR
- SYN3: DoRothEA, ENCODE-proximal, PAZAR
- SYNJ2: DoRothEA, ENCODE-proximal, PAZAR
- SYNPR: DoRothEA, PAZAR; PMID 21572391
- SYT6: DoRothEA, PAZAR; PMID 21572391
- TANK (TRAF family member associated NFKB activator): DoRothEA, ENCODE-proximal, JASPAR, PAZAR, ReMap
- TBL1X (transducin beta like 1 X-linked): DoRothEA, ENCODE-proximal, PAZAR
- TBL1XR1: DoRothEA, ENCODE-proximal, PAZAR, ReMap
- TBX3: DoRothEA, ENCODE-proximal, PAZAR
- TBX4: DoRothEA, ENCODE-proximal, PAZAR
- TDP1 (tyrosyl-DNA phosphodiesterase 1): DoRothEA, ENCODE-proximal, PAZAR
- TDRD7: DoRothEA, ENCODE-proximal, PAZAR
- TENM4: DoRothEA, PAZAR, ReMap; PMID 21572391
- TERF2: DoRothEA, ENCODE-distal, PAZAR
- TES: DoRothEA, PAZAR; PMID 21572391
- TEX15: ENCODE-distal
- TF: DoRothEA, ENCODE-proximal, ORegAnno
- TFF1: ARACNe-GTEx, CollecTRI, DoRothEA, DoRothEA-A, ExTRI, GEREDB, NTNU.Curated, PAZAR, TRRUST; PMID 10073575, 16087863
- TGFBR2: DoRothEA, ENCODE-proximal, PAZAR
- TGIF1: DoRothEA, ENCODE-proximal, JASPAR, PAZAR
- THADA: DoRothEA, PAZAR, ReMap; PMID 21572391
- THYN1: ENCODE-proximal
- TIMM13: ENCODE-proximal
- TKTL1: ENCODE-distal
- TLE1: DoRothEA, ENCODE-proximal, PAZAR, ReMap; PMID 21572391
- TLE4: DoRothEA, PAZAR; PMID 21572391
- TM4SF1: DoRothEA, ENCODE-proximal, PAZAR; PMID 21572391
- TMC7: DoRothEA, ENCODE-proximal, PAZAR
- TMEM123: DoRothEA, ENCODE-proximal, PAZAR
- TMEM126B: DoRothEA, ENCODE-distal, PAZAR
- TMEM140: ENCODE-proximal
- TMEM141: ENCODE-proximal
- TMEM167A: ENCODE-proximal
- TMEM205: DoRothEA, ENCODE-proximal, HOCOMOCO, PAZAR
- TMEM209: ENCODE-distal
- TMEM212: DoRothEA, ENCODE-proximal, PAZAR
- TMEM268: DoRothEA, ENCODE-proximal, PAZAR
- TMEM37: DoRothEA, ENCODE-proximal, PAZAR
- TMEM94: DoRothEA, PAZAR; PMID 21572391
- TMPRSS13: DoRothEA, ENCODE-proximal, PAZAR
- TMPRSS4: ARACNe-GTEx, DoRothEA, PAZAR; PMID 21572391
- TNFAIP1: DoRothEA, ENCODE-proximal, PAZAR
- TNFSF8: DoRothEA, PAZAR; PMID 21572391
- TNK2: DoRothEA, ENCODE-proximal, PAZAR
- TNRC18: DoRothEA, ENCODE-proximal, PAZAR
- TOMM40L: ENCODE-proximal
- TP53BP2: DoRothEA, ENCODE-distal, PAZAR
- TP53INP2: DoRothEA, ENCODE-proximal, HOCOMOCO, JASPAR, PAZAR
- TPBG: DoRothEA, PAZAR; PMID 21572391
- TPM1: DoRothEA, ENCODE-distal, PAZAR
- TPRG1L: DoRothEA, ENCODE-proximal, JASPAR, PAZAR
- TRIB1: DoRothEA, ENCODE-proximal, HOCOMOCO, PAZAR; PMID 21572391
- TRIL: DoRothEA, ENCODE-proximal, PAZAR
- TRIM14: DoRothEA, PAZAR; PMID 21572391
- TRIM44: DoRothEA, ENCODE-proximal, PAZAR
- TRIQK: DoRothEA, JASPAR, PAZAR; PMID 21572391
- TRMT1L (tRNA methyltransferase 1L): ENCODE-distal
- TRMT61A: DoRothEA, ENCODE-proximal, PAZAR
- TSPAN4: DoRothEA, ENCODE-proximal, JASPAR, PAZAR
- TSPAN8: ARACNe-GTEx, DoRothEA, ENCODE-proximal, HOCOMOCO, PAZAR
- TSPYL5: DoRothEA, PAZAR; PMID 21572391
- TTC14: DoRothEA, ENCODE-proximal, PAZAR
- TTC3: DoRothEA, ENCODE-proximal, PAZAR
- TTR: CollecTRI, DoRothEA, DoRothEA-A, ENCODE-distal, ENCODE-proximal, ExTRI, NTNU.Curated, PAZAR, TFe; PMID 11544200, 7862129, 8029022, 8931989, 9512550
- TXNIP: DoRothEA, ENCODE-proximal, PAZAR
- UBAC1: ENCODE-distal
- UBALD1: DoRothEA, ENCODE-proximal, PAZAR
- UBAP2L: ENCODE-distal
- UBASH3A: ENCODE-distal
- UBE3D: DoRothEA, PAZAR; PMID 21572391
- UBR4: ENCODE-distal
- UGT2B10: DoRothEA, ENCODE-proximal, PAZAR
- UGT2B15: CollecTRI, DoRothEA, DoRothEA-A, ExTRI, GEREDB, HTRI, HTRIdb, NTNU.Curated, PAZAR, TRRUST; PMID 20736324
- UGT2B17: CollecTRI, DoRothEA, DoRothEA-A, ExTRI, GEREDB, HTRI, HTRIdb, NTNU.Curated, TRRUST; PMID 20628005, 20736324
- UGT2B4: DoRothEA, ENCODE-proximal, PAZAR
- UGT2B7: ARACNe-GTEx, DoRothEA, ENCODE-proximal, PAZAR
- UNC13A: ENCODE-distal
- UNC45B (unc-45 myosin chaperone B): ENCODE-proximal
- USP20: ENCODE-distal
- USP32 (ubiquitin specific peptidase 32): DoRothEA, PAZAR; PMID 21572391
- USP44: ENCODE-distal
- USP9X: DoRothEA, ENCODE-distal, PAZAR
- VAMP5: DoRothEA, ENCODE-proximal, PAZAR
- VAT1L (vesicle amine transport 1 like): DoRothEA, ENCODE-distal, PAZAR
- VCX: ENCODE-distal
- VCX3B: DoRothEA, ENCODE-distal, PAZAR
- VIRMA: DoRothEA, PAZAR; PMID 21572391
- VMP1: DoRothEA, PAZAR, ReMap; PMID 21572391
- VPS13A: DoRothEA, ENCODE-proximal, PAZAR
- VPS37C: DoRothEA, ENCODE-proximal, PAZAR
- VPS54: DoRothEA, ENCODE-proximal, PAZAR
- VTN: ENCODE-proximal
- VWDE: ENCODE-distal
- WASHC5: DoRothEA, PAZAR; PMID 21572391
- WDR48: DoRothEA, ENCODE-proximal, PAZAR
- WDR74 (WD repeat domain 74): DoRothEA, ENCODE-proximal, PAZAR
- XRCC4: DoRothEA, ENCODE-proximal, PAZAR; PMID 21572391
- YES1: ENCODE-distal
- YIPF4: DoRothEA, ENCODE-proximal, PAZAR
- ZBTB35: DoRothEA, ENCODE-distal, PAZAR
- ZBTB42: ARACNe-GTEx, DoRothEA, ENCODE-proximal, PAZAR
- ZFAND2A: DoRothEA, ENCODE-proximal, PAZAR
- ZFHX3: DoRothEA, ENCODE-proximal, PAZAR
- ZFP36L2: ENCODE-proximal
- ZKSCAN1: DoRothEA, PAZAR; PMID 21572391
- ZMYND8 (zinc finger MYND-type containing 8): DoRothEA, ENCODE-proximal, PAZAR, ReMap; PMID 21572391
- ZNF175: DoRothEA, ENCODE-distal, PAZAR
- ZNF225: ENCODE-distal
- ZNF460: ENCODE-distal
- ZNF587: DoRothEA, ENCODE-distal, PAZAR
- ZNF595: DoRothEA, ENCODE-distal, ENCODE-proximal, PAZAR
- ZNF664: DoRothEA, PAZAR; PMID 21572391
- ZNF718: DoRothEA, ENCODE-proximal, PAZAR
- ZNF805: ENCODE-distal
- ZNF808: ENCODE-distal
- ZNRF1: DoRothEA, ENCODE-proximal, PAZAR
- ZPLD1: DoRothEA, PAZAR, ReMap; PMID 21572391

Transcription factor: FOXA1 (forkhead box A1)
